Fibrinogen (cpd27069) in ModelSEED biochemistry

Synonyms: a fibrinogen; factor I

MetaCyc Fibrinogen

Consumed in:
- Fibrinogen <=> Fibrin + Fibrinopeptide-A + Fibrinopeptide-B (rxn18098, EC 3.4.21.5)
- H2O + Fibrinogen <=> Fibrinopeptide-A + Fibrinopeptide-B (rxn18100, EC 3.4.21.55)
- Fibrinogen <=> Fibrinopeptide-A (rxn18106, EC 3.4.21.74)
- 2 H2O + Fibrinogen <=> Fibrin + Fibrinopeptide-A + Fibrinopeptide-B (rxn42665, EC 3.4.21.5)
- H2O + Fibrinogen <=> Fibrinopeptide-A (rxn46083, EC 3.4.21.74)